Mrpl43 (MGI:MGI:2137229)
GO-CAM causal activity model. Organism: Mus musculus.

Annotated activities:
- Mrpl43 acts causally upstream of or within translation [sequence orthology: GO_REF:0000008]
- Mrpl43 has structural constituent of ribosome [sequence orthology: GO_REF:0000008]
Other statements:
- Mrpl43 (located in mitochondrion) [high throughput direct assay: PMID 18614015]
- Mrpl43 (part of mitochondrial large ribosomal subunit) [sequence orthology: GO_REF:0000008]